# Mometasone furoate (JAN/USP)
KEGG drug D00690
Also called: Asmanex (TN); Elocon (TN)

## Properties
  Formula: C27H30Cl2O6
  Exact mass: 520.1419
  Mol weight: 521.42

## Efficacy
  Antiasthmatic, Anti-inflammatory, Glucocorticoid receptor agonist

## Diseases
  Asthma
  Seasonal allergic rhinitis

## Targets
  NR3C1 (GR)

## Pathways of the targets
  Neuroactive ligand-receptor interaction (hsa04080)

## Metabolism
  Enzyme: CYP3A4

## Class
  Anti-inflammatory
  DG01955  Corticosteroid
  DG02068  Glucocorticoid
  Dermatological agent
  DG03243  Atopic dermatitis agent
  Metabolizing enzyme substrate
  DG01633  CYP3A/CYP3A4 substrate
  DG02913  CYP3A4 substrate

## Products
  MOMETASONE FUROATE (A-S Medication Solutions), MOMETASONE FUROATE (A-S Medication Solutions), MOMETASONE FUROATE (Amneal Pharmaceuticals LLC), MOMETASONE FUROATE (Apotex Corp.), MOMETASONE FUROATE (Bryant Ranch Prepack), MOMETASONE FUROATE (Bryant Ranch Prepack), MOMETASONE FUROATE (Bryant Ranch Prepack), MOMETASONE FUROATE (Bryant Ranch Prepack), MOMETASONE FUROATE (Bryant Ranch Prepack), MOMETASONE FUROATE (Bryant Ranch Prepack), MOMETASONE FUROATE (Bryant Ranch Prepack), MOMETASONE FUROATE (Bryant Ranch Prepack), MOMETASONE FUROATE (Bryant Ranch Prepack), MOMETASONE FUROATE (Bryant Ranch Prepack), MOMETASONE FUROATE (Bryant Ranch Prepack), MOMETASONE FUROATE (Cosette Pharmaceuticals), MOMETASONE FUROATE (Cosette Pharmaceuticals), MOMETASONE FUROATE (Encube Ethicals), MOMETASONE FUROATE (Glenmark Pharmaceuticals), MOMETASONE FUROATE (Glenmark Pharmaceuticals), MOMETASONE FUROATE (Glenmark Pharmaceuticals), MOMETASONE FUROATE (Golden State Medical Supply), MOMETASONE FUROATE (Padagis Israel Pharmaceuticals), MOMETASONE FUROATE (Padagis Israel Pharmaceuticals), MOMETASONE FUROATE (Padagis Israel Pharmaceuticals), MOMETASONE FUROATE (Preferred Pharmaceuticals), MOMETASONE FUROATE (Preferred Pharmaceuticals), MOMETASONE FUROATE (Proficient Rx LP), MOMETASONE FUROATE (Proficient Rx LP), MOMETASONE FUROATE (Proficient Rx LP), MOMETASONE FUROATE (Sun Pharmaceutical Industries), MOMETASONE FUROATE (Sun Pharmaceutical Industries), MOMETASONE FUROATE (Sun Pharmaceutical Industries), MOMETASONE FUROATE (Torrent Pharmaceuticals Limited)

## Classification
  Anatomical Therapeutic Chemical (ATC) classification > D DERMATOLOGICALS > D07 CORTICOSTEROIDS, DERMATOLOGICAL PREPARATIONS > D07A CORTICOSTEROIDS, PLAIN > D07AC Corticosteroids, potent (group III) > D07AC13 Mometasone
  Anatomical Therapeutic Chemical (ATC) classification > D DERMATOLOGICALS > D07 CORTICOSTEROIDS, DERMATOLOGICAL PREPARATIONS > D07X CORTICOSTEROIDS, OTHER COMBINATIONS > D07XC Corticosteroids, potent, other combinations > D07XC03 Mometasone
  Anatomical Therapeutic Chemical (ATC) classification > R RESPIRATORY SYSTEM > R01 NASAL PREPARATIONS > R01A DECONGESTANTS AND OTHER NASAL PREPARATIONS FOR TOPICAL USE > R01AD Corticosteroids > R01AD09 Mometasone
  Anatomical Therapeutic Chemical (ATC) classification > R RESPIRATORY SYSTEM > R03 DRUGS FOR OBSTRUCTIVE AIRWAY DISEASES > R03B OTHER DRUGS FOR OBSTRUCTIVE AIRWAY DISEASES, INHALANTS > R03BA Glucocorticoids > R03BA07 Mometasone
  USP drug classification > Dermatological Agents > Dermatitis and Pruitus Agents > Glucocorticoids, Medium Potency > Mometasone
  USP drug classification > Respiratory Tract/Pulmonary Agents > Anti-inflammatories, Inhaled Corticosteroids > Mometasone
  Therapeutic category of drugs in Japan > 2  Agents affecting individual organs > 22  Respiratory organ agents > 229  Miscellaneous > 2290  Miscellaneous
  Therapeutic category of drugs in Japan > 2  Agents affecting individual organs > 26  Epidermides > 264  Analgesics, anti-itchings, astringents, anti-inflammatory agents > 2646  Adrenocorticotropic hormones
  Drug groups > Anti-inflammatory > DG01955  Corticosteroid > DG02068  Glucocorticoid > DG00419  Mometasone
  Drug groups > Dermatological agent > DG03243  Atopic dermatitis agent
  Drug groups > Metabolizing enzyme substrate > DG01633  CYP3A/CYP3A4 substrate > DG02913  CYP3A4 substrate > DG00419  Mometasone
  Drug classes > Anti-inflammatory > DG01955  Corticosteroid
  Drug classes > Dermatological agent > DG03243  Atopic dermatitis agent
  Target-based classification of drugs > Nuclear receptors > Estrogen like receptors > 3-Ketosteroid receptor > NR3C1 (GR)
  Drug metabolizing enzymes and transporters [br08309.html] > Drug metabolizing enzymes
  Topical steroids potency [br08317.html] > Classification in the USA
  Topical steroids potency [br08317.html] > Classification in Japan
  Rx-to-OTC switch list in the USA [br08315.html]

## Comment
  Same as: C07817
  Therapeutic category: 2290 2646
  ATC code: D07AC13 D07XC03 R01AD09 R03BA07
  Chemical structure group: DG00419
  Product (DG00419): D00690<JP/US> D03325<JP/US>
  Product (mixture): D10295<US> D11861<JP> D11862<JP> D12501<US>

## Cross-references
  CAS: 83919-23-7
  PubChem: 7847756
  PDB-CCD: MOF[PDBj]
  LigandBox: D00690
  NIKKAJI: J258.527H
